Regulated operon: ywgA
Organism: Bacillus subtilis 168
Source: DBTBS 4.1

Genes
Genes Synonyms Direction Genome position Function COG ID
ywgA
- 3858999..3859499 COG3465S

Operon evidence: Genome analysis
Reference: Presecan E, et al. (1997), Genbank Z80355

Promoters

No Data

Terminator

Terminator sequence Absolute position Position from stop codon Free energy [kcal/mol] Downstream of
ACCAAGCAAAAGAAATGATCCGTTTCTTTTGCTTTTTTTATTGACAA
     >>>>>>>>>>>     <<<<<<<<<<<
3858963..3858989
10..36
-15.0
ywgA
